Organism: Homo sapiens

Regulation collected from pathway and interaction resources:
- Signalling regulators without a cited paper, each acts on [this complex]: ALDH1A1, ALDH1A2, ALDH1A3 [CellChatDB, CellPhoneDB]

Intercellular roles and location: intracellular, receptor, transmembrane

Target: CRABP2+RARA+RXRA
Identifier: complex of P10276_P19793_P29373